Protein: FIS1 (fission, mitochondrial 1)
Organism: Homo sapiens
Source: PhosphoSitePlus regulatory sites
Protein type: Membrane protein, integral; Mitochondrial
UniProt: Q9Y3D6

Modified sites with a known effect (2):
- Y38 phosphorylation: SKSTQFEyAWCLVRS | domain Fis1_TPR_N | process: carcinogenesis, induced; cell motility, induced; cytoskeletal reorganization | protein binding: DRP1 (induced) | note: recruits Drp1 to mitochondria | PMID 34848680
- K149 sumoylation: LIGLAVSkSKS____ | function: intracellular localization | note: more likely to localize to areas of the cell in which ER islocalized, SENP3-mediated deSUMOylation of Fis1 is required for mitophagy | PMID 34994490
